Organism: Haemophilus somnus 2336
Source: RegPrecise 3
Regulator type: RNA regulatory element
Size: 1 genes in 1 operons
Method: comparative genomics reconstruction; positions are relative to the first gene's start codon

Regulated operons:
- ribB. Element: TGCATTCTCAGGGCA... at -252 (score 129.9). Genes: ribB (HSM_1983): 3,4-dihydroxy-2-butanone 4-phosphate synthase.

Regulon: FMN regulon
Biological process: Riboflavin biosynthesis
Effector: Flavin mononucleotide
Regulator family: RF00050
Regulog: FMN - Pasteurellales
